Organism: Homo sapiens
Source: CellChatDB v2

Ligand -> receptor pairs (+ joins subunits):
- NPPA -> NPR1 (secreted signaling; KEGG: hsa04080; PMID 29934640)
- NPPB -> NPR1 (secreted signaling; KEGG: hsa04080; PMID 29934641)

Ligand-side genes: NPPA (Natriuretic peptides A); NPPB (Natriuretic peptides B)
Receptor genes: NPR1 (Atrial natriuretic peptide receptor 1)

Signalling family: NPR1 signalling